6-(4-chlorophenyl)imidazo(2,1-b)(1,3)thiazole-5-carbaldehyde O-(3,4-dichlorobenzyl)oxime
Mus musculus, Comparative Toxicogenomics Database, MeSH C475093

6-(4-chlorophenyl)imidazo(2,1-b)(1,3)thiazole-5-carbaldehyde O-(3,4-dichlorobenzyl)oxime results in increased activity of protein:
- Nfe2l2 (PMID 30114225)
- Nr1i3 (PMID 23899473)

6-(4-chlorophenyl)imidazo(2,1-b)(1,3)thiazole-5-carbaldehyde O-(3,4-dichlorobenzyl)oxime binds to protein:
- Nr1i3 (PMID 23015691)

6-(4-chlorophenyl)imidazo(2,1-b)(1,3)thiazole-5-carbaldehyde O-(3,4-dichlorobenzyl)oxime results in increased activity of protein mutant form:
- Nr1i3 (PMID 21778469)

6-(4-chlorophenyl)imidazo(2,1-b)(1,3)thiazole-5-carbaldehyde O-(3,4-dichlorobenzyl)oxime results in increased expression of mRNA:
- Nr1i3 (PMID 16929008)
